N(4)-[6-(N-acetyl-alpha-D-glucosaminyl-1-phospho)-alpha-D-mannosyl-(1->2)-alpha-D-mannosyl-(glycan)]-L-asparaginyl-[protein] (cpd42715) in ModelSEED biochemistry

Formed in:
- UDP-N-acetylglucosamine + N(4)-[alpha-D-mannosyl-(1->2)-alpha-D-mannosyl-(glycan)]-L-asparaginyl-[protein] <=> H+ + UMP + N(4)-[6-(N-acetyl-alpha-D-glucosaminyl-1-phospho)-alpha-D-mannosyl-(1->2)-alpha-D-mannosyl-(glycan)]-L-asparaginyl-[protein] (rxn48844)
Consumed in:
- H2O + N(4)-[6-(N-acetyl-alpha-D-glucosaminyl-1-phospho)-alpha-D-mannosyl-(1->2)-alpha-D-mannosyl-(glycan)]-L-asparaginyl-[protein] <=> H+ + N-Acetyl-D-glucosamine + N(4)-[6-phospho-alpha-D-mannosyl-(1->2)-alpha-D-mannosyl-(glycan)]-L-asparaginyl-[protein] (rxn49620)